Organism: Oryza sativa
Source: GreenCells
Tissue: tissue not stated

Published markers (1):
- LOC_Os06g04090: SWN1; https://doi.org/10.1016/j.jgg.2021.06.027

Cell type: Fiber, tissue not stated
